Therapeutic Potential of Remote Ischemic Conditioning in Vascular Cognitive Impairment
Therapeutic Potential of Remote Ischemic Conditioning in Vascular Cognitive Impairment. Rui Xu, et al. Front Cell Neurosci. 2021;15:706759. PMC8370253, F2

Potential effects of RIC on VCI pathobiologies. The beneficial effects of RIC on VCI is associated with (A) increased CFB: the NOTCH1 signaling pathway may be involved in angiogenesis, which increases vascular diameter and promotes collateral formation. The eNOS/Nitrite/NO system plays an important role in the process of angiogenesis. The sheer stress induced by RIC upregulates the synthesis of eNOS in triggered organ and increases the concentration of nitrite in the circulation (not shown in this illustration). Nitrite reduces to NO under hypoxia condition and promotes new capillary formation. In addition, NO is an essential vasoactive agent in the regulation of vascular tension and cerebral autoregulation. (B) improved WM integrity (C) decreased neuronal death (D) restoration of endothelial function (E) reduced oligodendrocyte loss: the potential underlying mechanism is associated with decreased apoptosis of oligodendrocytes through activation of the PTEN/Akt/mTOR pathway. (F) attenuated oxidative stress: RIC can upregulate the expression of Nrf2 and attenuate the oxidative stress induced by hypoperfusion through promoting the expression of anti-oxidant enzymes, such as GSH and HO-1. This may partially mediated by the elevation of ET-1 in the plasma, which further upregulates the concentration of H2S within the brain. (G) decreased inflammation response: RIC can decrease the systemic inflammation by downregulating the level of inflammatory cytokines and leukocyte count. Meanwhile, RIC can mitigate neuroinflammation as evidenced by decreased expression of IBA-1 and GFAP, which are the markers of reactive microglial and reactive astrocytes, respectively. The expression of ICAM-1 and VCAM-1, markers of endothelial activation, are also downregulated. In addition, this was accompanied with less deposition of Ab protein.

Possible Mus musculus genes, matched automatically to the figure's text: Mtor, Pten, hs, H1
